Reaction: 3 Fe(2+) (MNXM1370983) + Technetium(VII) (MNXM147612) = 3 Fe(3+) (MNXM1370984) + Technetium(IV) (MNXM147611)
Not balanced or not checked.
Compounds:
- Fe(2+) (MNXM1370983; chebi:29033), Fe, charge 2, SMILES [Fe+2]
- Technetium(VII) (MNXM147612; biggM:tc7)
- Fe(3+) (MNXM1370984; chebi:29034), Fe, charge 3, SMILES [Fe+3]
- Technetium(IV) (MNXM147611; biggM:tc4)

The same reaction in each source database:
- BiGG: 3 Iron (Fe3+) + Technetium(IV) = 3 Fe2+ mitochondria + Technetium(VII)

Names: Tc(VII)Fe reductase

Source identifiers: BiGG TCFERCYT
MetaNetX MNXR104740
